Organism: Homo sapiens
Source: OmniPath, functional category of intercellular communication

Members (1234):
- , ABI3BP, ACAN, ACE2, ACKR1, ACKR3, ACP4, ACVR2A, ACVR2B, ACVRL1, ADAM10, ADAM12, ADAM15, ADAM17, ADAM2, ADAM20, ADAM21, ADAM23, ADAM28, ADAM8, ADAM9, ADGRA1, ADGRA2, ADGRA3, ADGRB1, ADGRB2, ADGRB3, ADGRD1, ADGRD2, ADGRE1, ADGRE2, ADGRE3, ADGRE4P, ADGRE5, ADGRF1, ADGRF2P, ADGRF3, ADGRF4, ADGRF5, ADGRG1, ADGRG2, ADGRG3, ADGRG4, ADGRG5, ADGRG6, ADGRG7, ADGRL1, ADGRL2, ADGRL3, ADGRL4
- ADGRV1, ADORA1, ADORA2A, ADORA2B, ADRA1A, ADRA1B, ADRB2, AEBP1, AFDN, AGER, AGTR1, AGTR2, ALCAM, AMFR, AMIGO1, AMIGO2, AMIGO3, ANOS1, ANTXR1, ANXA1, ANXA2, APC, APCDD1, APLNR, APLP1, APLP2, APOA1, APP, AQP1, AR, ARMH4, ARRB2, ASTN1, ASTN2, ATP1B1, ATP2A2, ATXN10, AVPR2, AXL, B9D1, BCAM, BICD1, BMPR1A, BMPR1B, BOC, BSG, BST2, BTK, BTLA, BTN2A1
- BTN2A2, BTN3A1, BTN3A2, BTN3A3, BTNL8, BTNL9, C1QTNF1, C1QTNF5, CA12, CA2, CADM1, CADM2, CADM3, CADM4, CALM1, CALM2, CALM3, CALR, CARD11, CASP8, CASR, CATSPER1, CAV1, CBL, CC2D2A, CCKBR, CCR1, CCR2, CCR4, CCR5, CCR7, CD14, CD151, CD160, CD164, CD177, CD19, CD1B, CD1D, CD2, CD200, CD200R1, CD209, CD22, CD226, CD24, CD244, CD27, CD274, CD276
- CD28, CD300A, CD300C, CD300E, CD300LB, CD300LF, CD300LG, CD320, CD33, CD34, CD36, CD37, CD38, CD3D, CD4, CD40, CD44, CD46, CD47, CD48, CD5, CD52, CD53, CD55, CD58, CD6, CD63, CD69, CD7, CD70, CD72, CD74, CD79A, CD79B, CD80, CD81, CD82, CD84, CD86, CD8A, CD9, CD93, CD96, CD99, CDC37, CDCP1, CDH1, CDH10, CDH11, CDH12
- CDH13, CDH15, CDH16, CDH17, CDH18, CDH19, CDH2, CDH20, CDH22, CDH23, CDH24, CDH26, CDH3, CDH4, CDH5, CDH6, CDH7, CDH8, CDH9, CDHR1, CDHR2, CDHR3, CDHR4, CDHR5, CDKN2A, CDON, CEACAM1, CEACAM18, CEACAM19, CEACAM20, CEACAM21, CEACAM3, CEACAM4, CEACAM5, CEACAM6, CEACAM7, CEACAM8, CELSR1, CELSR2, CELSR3, CEP290, CERKL, CERS6, CFTR, CHAD, CHL1, CISH, CLDN1, CLDN11, CLDN12
- CLDN14, CLDN16, CLDN18, CLDN19, CLDN2, CLDN3, CLDN4, CLDN5, CLDN6, CLDN7, CLDN8, CLDN9, CLEC12B, CLEC14A, CLEC2A, CLEC2B, CLEC2D, CLEC2L, CLEC4A, CLEC7A, CLMP, CLRN1, CLRN2, CLRN3, CLSTN1, CLSTN2, CLSTN3, CLU, CNGA2, CNGA4, CNGB1, CNTFR, CNTN1, CNTN2, CNTN3, CNTN4, CNTN5, CNTN6, CNTNAP1, CNTNAP2, CNTNAP3, CNTNAP3B, CNTNAP4, CNTNAP5, COL13A1, COL18A1, COL1A1, COL1A2, COL2A1, COL5A3
- CORIN, CPAMD8, CPNE3, CR1, CR2, CRKL, CRTAM, CSF1R, CSF2RB, CSF3R, CSPG4, CTLA4, CTNNA2, CTNND1, CTTN, CUBN, CXADR, CXCR1, CXCR2, CXCR4, CYTH2, DAB1, DAG1, DCBLD2, DCC, DCHS1, DCHS2, DCLK3, DCN, DDR1, DDR2, DLK1, DLK2, DLL1, DLL3, DLL4, DNAJA3, DPP4, DRD2, DRD3, DSC1, DSC2, DSC3, DSCAM, DSCAML1, DSG1, DSG2, DSG3, DSG4, DYM
- DYSF, EDA, EDA2R, EDAR, EDIL3, EDNRA, EDNRB, EFNA1, EFNA2, EFNA3, EFNA4, EFNA5, EFNB1, EFNB2, EFNB3, EGFR, ELFN1, EMC1, ENG, ENTPD1, EPCAM, EPGN, EPHA1, EPHA10, EPHA2, EPHA3, EPHA4, EPHA5, EPHA6, EPHA7, EPHA8, EPHB1, EPHB2, EPHB3, EPHB4, EPHB6, EPN1, EPOR, ERBB2, ERBB3, ERBB4, ESAM, ESR1, EVC2, EZR, F11R, F2R, F2RL1, F3, F5
- FA2H, FADD, FAM187A, FAM187B, FAM200A, FAP, FAS, FASLG, FAT1, FAT2, FAT3, FAT4, FBLN5, FBLN7, FCAMR, FCAR, FCER1A, FCGR1A, FCGR2A, FCGR2B, FCGR3B, FCGRT, FCRL1, FCRL4, FCRL6, FGFR1, FGFR2, FGFR3, FGFR4, FGFRL1, FLNA, FLRT1, FLRT2, FLRT3, FLT1, FLT4, FN1, FPR1, FPR2, FPR3, FREM1, FREM2, FREM3, FYN, FZD1, FZD10, FZD3, FZD4, FZD5, FZD6
- FZD7, GABBR1, GABRB2, GAS1, GAS6, GCGR, GDNF, GFAP, GFRA1, GFRA2, GFRA3, GFRA4, GGT1, GGT2P, GHR, GJA4, GLG1, GNA11, GNA13, GNA15, GNAI1, GNAI2, GNAI3, GNAS, GNB1, GNB3, GP1BA, GP1BB, GP5, GP6, GP9, GPA33, GPC1, GPC4, GPC5, GPC6, GPHA2, GPI, GPIHBP1, GPNMB, GPR26, GPR37, GRK2, GRK5, GRM1, GRM2, GRM4, GRM5, GRM7, GRM8
- GUCY2D, HAS2, HAVCR1, HBEGF, HCST, HEPACAM, HHIP, HHLA2, HIDE1, HJV, HLA-A, HLA-B, HLA-C, HLA-DRA, HLA-DRB1, HLA-E, HLA-F, HLA-G, HMMR, HNRNPK, HSP90AA1, HSP90AB1, HSPG2, HTR1A, HTR1B, HTR1D, HTR2A, HTR4, HTR6, HYCC2, IBSP, ICA1, ICAM1, ICAM2, ICAM3, ICAM4, ICAM5, ICOS, ICOSLG, IFITM1, IFNAR1, IFNAR2, IFNGR1, IFNGR2, IGDCC3, IGDCC4, IGF1R, IGF2R, IGFLR1, IGKV1-16
- IGSF11, IGSF21, IGSF3, IGSF5, IGSF8, IGSF9, IGSF9B, IL10RA, IL10RB, IL12RB1, IL17RA, IL17RC, IL18R1, IL1R1, IL1R2, IL1RAP, IL1RAPL1, IL1RAPL2, IL1RL1, IL20RA, IL23R, IL2RA, IL2RB, IL2RG, IL4R, IL6R, IL6ST, IL7R, IL9R, ILDR1, ILDR2, INSR, IRS4, ISLR2, ITGA1, ITGA10, ITGA11, ITGA2, ITGA2B, ITGA3, ITGA4, ITGA5, ITGA6, ITGA7, ITGA8, ITGA9, ITGAD, ITGAE, ITGAL, ITGAM
- ITGAV, ITGAX, ITGB1, ITGB1BP1, ITGB2, ITGB3, ITGB3BP, ITGB4, ITGB5, ITGB6, ITGB7, ITGB8, ITGBL1, ITLN1, ITM2B, IYD, IZUMO1, IZUMO1R, JAG1, JAG2, JAK1, JAK2, JAM2, JAM3, JAML, KCNA1, KCNA2, KCNAB1, KDR, KIAA0319L, KIR2DL1, KIR2DL2, KIR2DL3, KIR2DL4, KIR2DL5A, KIR2DS1, KIR2DS2, KIR2DS4, KIR3DL1, KIR3DL2, KIRREL1, KIRREL2, KIRREL3, KIT, KL, KLRB1, KLRC1, KLRD1, KLRF1, KLRF2
- KLRG1, KLRK1, KREMEN1, KREMEN2, KTN1, L1CAM, LAIR1, LAMA1, LAMA2, LAMA3, LAMA4, LAMA5, LAMB1, LAMB2, LAMB3, LAMB4, LAMC1, LAMC2, LAMC3, LAYN, LCK, LCTL, LDLR, LEPR, LGALS3BP, LHCGR, LIFR, LILRA1, LILRA2, LILRA3, LILRA4, LILRA5, LILRA6, LILRB1, LILRB2, LILRB3, LILRB4, LILRB5, LIN7B, LINGO1, LIPH, LMLN, LNX1, LPAR1, LPAR2, LPAR3, LPAR4, LPL, LPP, LRFN1
- LRFN2, LRFN3, LRFN4, LRFN5, LRIG1, LRIT1, LRIT2, LRP1, LRP12, LRP2, LRP3, LRP4, LRP5, LRP6, LRP8, LRPAP1, LRRC4, LRRC4B, LRRC4C, LRRC52, LRRN1, LRRN2, LRRN3, LRRN4, LRRN4CL, LRRTM2, LRRTM3, LRRTM4, LRTM2, LSAMP, LSR, LTB, LTBR, LVRN, LY6G6F, LY6K, LY9, LYN, LYPD3, LYPD6, LYVE1, MADCAM1, MAG, MAGI1, MBP, MCAM, MDGA1, MEGF10, MEGF11, MERTK
- MET, MFAP3L, MFAP4, MFRP, MGLL, MICA, MICB, MILR1, MKS1, MMP14, MMP15, MMP16, MOG, MPDZ, MPIG6B, MPL, MPZ, MPZL1, MPZL2, MPZL3, MRC1, MRPL4, MS4A1, MSN, MST1R, MTNR1A, MTNR1B, MUC1, MUC15, MUC20, MUSK, MXRA8, MYO1D, NAALAD2, NAALADL1, NCAM1, NCAM2, NCAN, NCOR1, NCR1, NCR2, NCR3, NCR3LG1, NCSTN, NECTIN1, NECTIN2, NECTIN3, NECTIN4, NEGR1, NEO1
- NETO2, NFASC, NGFR, NID2, NINJ1, NINJ2, NLGN1, NLGN2, NLGN3, NLGN4X, NLGN4Y, NOTCH1, NOTCH2, NOTCH3, NOTCH4, NPHS1, NPR2, NPTN, NRCAM, NRP1, NRP2, NRXN1, NRXN2, NRXN3, NT5E, NTM, NTNG1, NTNG2, NTRK1, NTRK3, OCLN, OLFM4, OMG, OPCML, OPRD1, OPRL1, OPRM1, OSCAR, OSMR, P2RY12, PA2G4, PARD3, PARD6A, PATJ, PCDH1, PCDH10, PCDH11X, PCDH11Y, PCDH12, PCDH15
- PCDH17, PCDH18, PCDH19, PCDH20, PCDH7, PCDH8, PCDH9, PCDHA1, PCDHA10, PCDHA11, PCDHA12, PCDHA13, PCDHA2, PCDHA3, PCDHA4, PCDHA5, PCDHA6, PCDHA7, PCDHA8, PCDHA9, PCDHAC1, PCDHAC2, PCDHB1, PCDHB10, PCDHB11, PCDHB12, PCDHB13, PCDHB14, PCDHB15, PCDHB16, PCDHB18P, PCDHB2, PCDHB3, PCDHB4, PCDHB5, PCDHB6, PCDHB7, PCDHB8, PCDHB9, PCDHGA1, PCDHGA10, PCDHGA11, PCDHGA12, PCDHGA2, PCDHGA3, PCDHGA4, PCDHGA5, PCDHGA6, PCDHGA7, PCDHGA8
- PCDHGA9, PCDHGB1, PCDHGB2, PCDHGB3, PCDHGB4, PCDHGB5, PCDHGB6, PCDHGB7, PCDHGC3, PCDHGC4, PCDHGC5, PCSK4, PDCD1, PDCD1LG2, PDGFRA, PDGFRB, PEAR1, PECAM1, PELO, PEPD, PGF, PHEX, PIGR, PIK3CA, PIK3R1, PILRA, PILRB, PKHD1, PKP1, PKP2, PKP3, PKP4, PLAUR, PLB1, PLGRKT, PLSCR4, PLVAP, PLXDC1, PLXNA1, PLXNA2, PLXNA3, PLXNA4, PLXNB1, PLXNB2, PLXNB3, PLXNC1, PLXND1, PODXL, PODXL2, PON2
- POSTN, PPP2R2B, PRKCZ, PRLR, PRND, PRNP, PROCR, PRPH2, PRRG4, PRSS55, PRTG, PTAFR, PTCH1, PTCH2, PTGDR, PTGFRN, PTGIR, PTK2, PTK7, PTPN13, PTPRB, PTPRC, PTPRD, PTPRF, PTPRG, PTPRH, PTPRJ, PTPRK, PTPRM, PTPRO, PTPRQ, PTPRS, PTPRT, PTPRU, PTPRZ1, PVR, RAET1E, RAET1G, RAET1L, RAMP1, RAMP2, RAMP3, RECK, REG3A, RELN, RET, RGMB, RGS19, RHAG, RHBDL2
- ROBO1, ROBO2, ROBO3, ROBO4, ROR2, RPH3A, RPSA, RTN4, RTN4R, RTN4RL1, S1PR1, S1PR3, SARAF, SCARB1, SCARF1, SCARF2, SCN1B, SCN2B, SCTR, SDC1, SDC2, SDC3, SDC4, SDK1, SDK2, SELE, SELL, SELP, SELPLG, SEMA4A, SEMA4B, SEMA4C, SEMA4D, SEMA4F, SEMA4G, SEMA5A, SEMA5B, SEMA6A, SEMA6B, SEMA6C, SEMA6D, SEMA7A, SFRP1, SFTPA1, SFTPA2, SGCA, SGCB, SGCD, SGCE, SGCG
- SGCZ, SH2B3, SHANK2, SHH, SHISA4, SIGLEC1, SIGLEC10, SIGLEC12, SIGLEC14, SIGLEC15, SIGLEC5, SIGLEC6, SIGLEC7, SIGLEC8, SIGLEC9, SIGLECL1, SIRPA, SIRPB1, SIRPG, SLAMF1, SLAMF6, SLAMF7, SLAMF9, SLC3A2, SLC52A2, SLITRK2, SLITRK3, SLITRK4, SLITRK6, SMAP1, SMO, SORL1, SORT1, SPACA4, SPACA6, SPAM1, SPN, SRC, SRGN, SSPN, ST14, ST6GAL1, STAB1, STAB2, STUB1, SV2B, SYK, SYT1, SYTL3, TARM1
- TBXA2R, TCTN1, TCTN2, TCTN3, TECTB, TEK, TEX101, TF, TFR2, TFRC, TGFBI, TGFBR1, TGFBR2, TGOLN2, THBS1, THBS2, THBS3, THBS4, THSD7A, THY1, TIE1, TIGIT, TIMD4, TINAG, TJP1, TJP2, TJP3, TLR2, TLR3, TLR4, TLR6, TMEM123, TMEM132A, TMEM161A, TMEM167A, TMEM216, TMEM259, TMEM53, TMEM59L, TMEM67, TMEM81, TMEM8B, TMEM95, TMIGD2, TMIGD3, TMPRSS6, TNC, TNFRSF10A, TNFRSF10B, TNFRSF10C
- TNFRSF11A, TNFRSF11B, TNFRSF12A, TNFRSF13B, TNFRSF13C, TNFRSF14, TNFRSF17, TNFRSF18, TNFRSF1A, TNFRSF1B, TNFRSF21, TNFRSF25, TNFRSF4, TNFRSF6B, TNFRSF8, TNFSF11, TNFSF12, TNFSF13, TNFSF13B, TNFSF14, TNFSF15, TNFSF18, TNFSF4, TNFSF8, TNN, TNR, TNXB, TPO, TPSG1, TRAF2, TREM1, TREM2, TREML1, TREML2, TRHDE, TRO, TRPV5, TSC1, TSHR, TSPAN1, TSPAN10, TSPAN13, TSPAN14, TSPAN15, TSPAN17, TSPAN3, TSPAN33, TSPAN5, TTYH1, TYRO3
- TYROBP, ULBP1, ULBP2, ULBP3, UMODL1, UNC5A, UNC5B, UNC5C, UNC5D, USH2A, VAPA, VCAM1, VCAN, VIPR1, VLDLR, VSIG1, VSIG10, VSIG10L, VSIG2, VSIG4, VSIG8, VSIR, VSTM2B, VSTM2L, VSTM4, VTCN1, WBP1, WLS, WNT1, WNT3A, YIF1A, YIF1B, YWHAQ, ZYX

Category: adhesion